Pathway figure: The STAT3 signaling pathway and its crosstalk with NF-kB
Paper: STAT3: An Emerging Therapeutic Target for Hepatocellular Carcinoma. Carol Lee, et al. Cancers (Basel). 2019 Nov;11(11):1646. PMC6895841, F1

Caption: The STAT3 signaling pathway and its crosstalk with NF-kB. STAT3 is activated primarily by cytokines and growth factors, in addition to other signaling molecules. Canonically, ligand binding to receptors triggers phosphorylation of tyrosine kinases and subsequently STAT3 at Y705, followed by STAT3 dimerization and translocation to the nucleus where it drives transcription of target genes involved in cell survival and proliferation. Non-canonically, STAT3 can also be phosphorylated at S727, translocate to the mitochondrion, as well as autoregulate its own transcription to produce u-STAT3. Under normal conditions, STAT3 activation is under tight negative regulation by SOCS, PTP and PIAS members. Remarkably, STAT3 is involved in extensive crosstalk with the inflammatory NF-kB pathway. Activated NF-kB has been reported to either activate or inhibit STAT3 signaling, respectively by producing various cytokines including the major STAT3-inducing cytokine IL-6 and preventing reactive oxygen species (ROS) accumulation responsible for oxidizing negative regulators of STAT3. In return, STAT3 may sustain NF-kB activation via p300-mediated acetylation. Moreover, u-STAT3 and u-NF-kB can work in concert to coregulate another set of genes.
